Porphobilinogen deaminase (hemC, b3805, UniProt P06983); also called PBG, Hydroxymethylbilane synthase, HMBS, Pre-uroporphyrinogen synthase

Organism: Escherichia coli K-12 MG1655
EC: 2.5.1.61
General function: Involved in hydroxymethylbilane synthase activity
Specific function: Tetrapolymerization of the monopyrrole PBG into the hydroxymethylbilane pre-uroporphyrinogen in several discrete steps

Metabolites
Ammonia; Ammonium; Hydroxymethylbilane; Porphobilinogen; Water

Gene Ontology
Function: catalytic activity; hydroxymethylbilane synthase activity; transferase activity; transferase activity, transferring alkyl or aryl (other than methyl) groups
Process: biosynthetic process; cellular biosynthetic process; heterocycle biosynthetic process; macromolecule metabolic process; macromolecule modification; metabolic process; peptidyl-pyrromethane cofactor linkage; post-translational protein modification; protein modification process; protein-cofactor linkage; tetrapyrrole biosynthetic process

References
PMID 3054815, PMID 9278503, PMID 1379743, PMID 2122889, PMID 16738553, PMID 3052434, PMID 1747120, PMID 2025226, PMID 1522882, PMID 3196304, PMID 2510713, PMID 16397293, PMID 3529035, PMID 8874804